benzenecarboxylic acid beta-D-glucose ester (cpd23502) in ModelSEED biochemistry

formula C13H16O7, charge 0, mass 284.0; SMILES O=C(O[C@@H]1O[C@H](CO)[C@@H](O)[C@H](O)[C@H]1O)c1ccccc1; InChIKey LVFCLUMIBMHAFL-HMUNZLOLSA-N

Synonyms: benzoate beta-D-glucose ester; benzoic acid beta-D- glucose ester; benzoyl-beta-D-glucopyranose; benzoyl-beta-D-glucoside; benzoyl-beta-glucoside; beta-D-glucopyranose, 1-benzoate; phenylformic acid glucose ester

MetaCyc CPD-12630

Formed in:
- Benzoate + UDP-GLUCOSE <=> UDP + benzenecarboxylic acid beta-D-glucose ester (rxn22030, EC 2.4.1.-)
- UDP-glucose + Benzoate <=> UDP + benzenecarboxylic acid beta-D-glucose ester (rxn37088, EC 2.4.1.-)
Consumed in:
- benzenecarboxylic acid beta-D-glucose ester + des-acyl avenacin A <=> D-Glucose + avenacin A-2 (rxn46595)